# engulfment motility
Organism: Homo sapiens
Source: HGNC, functional category of intercellular communication
Parent category: intracellular intercellular related

Members (3):
- ELMO1, ELMO2, ELMO3